# hsa-miR-6505-3p

Organism: Homo sapiens
Source: miRTarBase
Content: experimentally tested microRNA to target interactions; genes are those of the organism named

Weak evidence from HITS-CLIP, PMID 19536157 (9):
CBX5, FADS3, HIPK3, KCTD6, MYH15, NECAB1, PABPC1, PDIK1L, ZNF321P

Weak evidence from HITS-CLIP, PMID 23313552 (6):
AMMECR1L, CAMK2N1, GID4, MAST3, REPIN1, UBL3

Weak evidence from HITS-CLIP, PMID 23824327 (13):
PKHD1, SAMD4A, LIMCH1, TRIM33, TMEM132B, ZCCHC2, CHCHD4, BRS3, FAM221B, MGAT5, LPP, KLF7, ORAI1

Weak evidence from PAR-CLIP, PMID 20371350 (6):
PRMT6, EIF1AX, YTHDF1, TRIM10, KLHL15, NKIRAS1

Weak evidence from PAR-CLIP, PMID 21572407 (2):
MBD4, TMEM101

Weak evidence from PAR-CLIP, PMID 22012620 (2):
ADAT2 AHSA2P

Weak evidence from PAR-CLIP, PMID 22100165 (3):
- NUDT3 (nudix hydrolase 3)
- PSMA5 (proteasome 20S subunit alpha 5)
- THYN1 (thymocyte nuclear protein 1)

Weak evidence from PAR-CLIP, PMID 22291592 (1):
GCM2

Weak evidence from PAR-CLIP, PMID 23446348 (4):
- EXTL3 (exostosin like glycosyltransferase 3)
- HNRNPU (heterogeneous nuclear ribonucleoprotein U)
- INSYN1 (inhibitory synaptic factor 1)
- MFSD6 (major facilitator superfamily domain containing 6)

Weak evidence from PAR-CLIP, PMID 23592263 (2):
- BMAL1 (basic helix-loop-helix ARNT like 1)
- CCPG1 (cell cycle progression 1)

Weak evidence from PAR-CLIP, PMID 26701625 (3):
FIBCD1, PBX1, SCD

Weak evidence from PAR-CLIP, PMID 27292025 (1):
CCDC141
